MNXR148271: Trihexosylceramide galactohydrolase

Reaction: D-galactose + LacCer = Trihexosylceramide + H2O
Not balanced or not checked.
EC numbers: 3.2.1.22 (alpha-galactosidase); 3.2.1.47 (Transferred entry: 3.2.1.22)

The same reaction in each source database:
- ModelSEED rxn11988 (Trihexosylceramide galactohydrolase; R03618): H2O + Trihexosylceramide = Galactose + LacCer
